A compound

## Properties
  Formula: C18H37NO2
  Exact mass: 299.2824
  Mol weight: 299.49

## Pathways
  Neuroactive ligand-receptor interaction (map04080)

## Classification
  Lipids > FA  Fatty acyls > FA08 Fatty amides > FA0804 N-acyl ethanolamines (endocannabinoids)

This compound is Palmitoylethanolamide.
KEGG compound C16512
Also called: Palmidrol

## Comment
  Same as: D08328

## Cross-references
  CAS: 544-31-0
  PubChem: 49661772
  ChEBI: 71464
  LIPIDMAPS: LMFA08040013
  J-GLOBAL: J6.414I
